RAS:RAF (RAS:RAF [plasma membrane])
Signalling relations curated in SPIKE. Organism: Homo sapiens.
Generated from Reactome RAS_RAF__plasma_membrane_1

Complex with members: Ras GTPases, RAF1